Pathway figure: Insulin caused drug resistance to oxaliplatin in colon cancer cell line HT29
Paper: Insulin caused drug resistance to oxaliplatin in colon cancer cell line HT29. Jiezhong Chen, et al. J Gastrointest Oncol. 2011 Mar;2(1):27-33. PMC3397588, Figure 6
Text mining of the figure suggests these Homo sapiens genes: AKT1, AKT2, PIK3R3, PIK3CG, PIK3CD, IGF1, AKT3, PIK3CB, PIK3CA, PIK3R5, IGF1R, PIK3R6, PIK3R4

Caption: . The effect of insulin in drug-resistance. Insulin and bind directly to insulin receptor (IR), IGF-1 receptor (IGFR) and insulin and IGFR hybridised receptor to activated PI3K/Akt pathway. It can also block IGF binding proteins (IGFBPs) to increase free IGF-1 which also binds to above receptors to activate the PI3K/Akt. Activated PI3K/Akt in turn decreased the cytotoxicity efficacy of oxaliplatin on HT29 cells.
